oxidation protein CepG
KEGG ortholog K16447
Symbol: cepG, oxyC, CYP165C4

## Pathways
- Biosynthesis of vancomycin group antibiotics (map01055)

## Functional classification
- KEGG Orthology (KO) > Brite Hierarchies > Protein families: metabolism > Polyketide biosynthesis proteins
- KEGG Orthology (KO) > Brite Hierarchies > Protein families: metabolism > Cytochrome P450
- Polyketide biosynthesis proteins > Nonribosomal peptide tailoring proteins > Oxygenase
- Cytochrome P450 > Cytochrome P450, bacteria type > CYP165 family

## Cross-references
- COG: COG2124

## References
- Xu L et al. Complete genome sequence and comparative genomic analyses of the vancomycin-producing Amycolatopsis orientalis. BMC Genomics 15:363 (2014) doi:10.1186/1471-2164-15-363
- Zerbe K et al. Crystal structure of OxyB, a cytochrome P450 implicated in an oxidative phenol coupling reaction during vancomycin biosynthesis. J Biol Chem 277:47476-85 (2002) doi:10.1074/jbc.M206342200
